1-Methyl-3-isobutylxanthine (part 16 of 34)
Homo sapiens, Comparative Toxicogenomics Database, MeSH D015056

- [INS protein co-treated with Dexamethasone co-treated with 1-Methyl-3-isobutylxanthine co-treated with Indomethacin co-treated with bisphenol A] results in decreased expression of OSBPL6 mRNA (PMID 28628672)
- [INS protein co-treated with Dexamethasone co-treated with 1-Methyl-3-isobutylxanthine co-treated with Indomethacin co-treated with bisphenol A] results in decreased expression of OSGEP mRNA (PMID 28628672)
- [INS protein co-treated with Dexamethasone co-treated with 1-Methyl-3-isobutylxanthine co-treated with Indomethacin co-treated with bisphenol A] results in decreased expression of OXCT1 mRNA (PMID 28628672)
- [INS protein co-treated with Dexamethasone co-treated with 1-Methyl-3-isobutylxanthine co-treated with Indomethacin co-treated with bisphenol A] results in decreased expression of P2RX2 mRNA (PMID 28628672)
- [INS protein co-treated with Dexamethasone co-treated with 1-Methyl-3-isobutylxanthine co-treated with Indomethacin co-treated with bisphenol A] results in decreased expression of PABPC1 mRNA (PMID 28628672)
- [INS protein co-treated with Dexamethasone co-treated with 1-Methyl-3-isobutylxanthine co-treated with Indomethacin co-treated with bisphenol A] results in decreased expression of PABPC3 mRNA (PMID 28628672)
- [INS protein co-treated with Dexamethasone co-treated with 1-Methyl-3-isobutylxanthine co-treated with Indomethacin co-treated with bisphenol A] results in decreased expression of PAICS mRNA (PMID 28628672)
- [INS protein co-treated with Dexamethasone co-treated with 1-Methyl-3-isobutylxanthine co-treated with Indomethacin co-treated with bisphenol A] results in decreased expression of PAK1IP1 mRNA (PMID 28628672)
- [INS protein co-treated with Dexamethasone co-treated with 1-Methyl-3-isobutylxanthine co-treated with Indomethacin co-treated with bisphenol A] results in decreased expression of PCDHGA12 mRNA (PMID 28628672)
- [INS protein co-treated with Dexamethasone co-treated with 1-Methyl-3-isobutylxanthine co-treated with Indomethacin co-treated with bisphenol A] results in decreased expression of PCDHGA2 mRNA (PMID 28628672)
- [INS protein co-treated with Dexamethasone co-treated with 1-Methyl-3-isobutylxanthine co-treated with Indomethacin co-treated with bisphenol A] results in decreased expression of PCLAF mRNA (PMID 28628672)
- [INS protein co-treated with Dexamethasone co-treated with 1-Methyl-3-isobutylxanthine co-treated with Indomethacin co-treated with bisphenol A] results in decreased expression of PDK1 mRNA (PMID 28628672)
- [INS protein co-treated with Dexamethasone co-treated with 1-Methyl-3-isobutylxanthine co-treated with Indomethacin co-treated with bisphenol A] results in decreased expression of PDXDC2P mRNA (PMID 28628672)
- [INS protein co-treated with Dexamethasone co-treated with 1-Methyl-3-isobutylxanthine co-treated with Indomethacin co-treated with bisphenol A] results in decreased expression of PDXK mRNA (PMID 28628672)
- [INS protein co-treated with Dexamethasone co-treated with 1-Methyl-3-isobutylxanthine co-treated with Indomethacin co-treated with bisphenol A] results in decreased expression of PES1 mRNA (PMID 28628672)
- [INS protein co-treated with Dexamethasone co-treated with 1-Methyl-3-isobutylxanthine co-treated with Indomethacin co-treated with bisphenol A] results in decreased expression of PFKP mRNA (PMID 28628672)
- [INS protein co-treated with Dexamethasone co-treated with 1-Methyl-3-isobutylxanthine co-treated with Indomethacin co-treated with bisphenol A] results in decreased expression of PFN1 mRNA (PMID 28628672)
- [INS protein co-treated with Dexamethasone co-treated with 1-Methyl-3-isobutylxanthine co-treated with Indomethacin co-treated with bisphenol A] results in decreased expression of PFN1P2 mRNA (PMID 28628672)
- [INS protein co-treated with Dexamethasone co-treated with 1-Methyl-3-isobutylxanthine co-treated with Indomethacin co-treated with bisphenol A] results in decreased expression of PGGHG mRNA (PMID 28628672)
- [INS protein co-treated with Dexamethasone co-treated with 1-Methyl-3-isobutylxanthine co-treated with Indomethacin co-treated with bisphenol A] results in decreased expression of PHF20L1 mRNA (PMID 28628672)
- [INS protein co-treated with Dexamethasone co-treated with 1-Methyl-3-isobutylxanthine co-treated with Indomethacin co-treated with bisphenol A] results in decreased expression of PHLDA2 mRNA (PMID 28628672)
- [INS protein co-treated with Dexamethasone co-treated with 1-Methyl-3-isobutylxanthine co-treated with Indomethacin co-treated with bisphenol A] results in decreased expression of PI4KA mRNA (PMID 28628672)
- [INS protein co-treated with Dexamethasone co-treated with 1-Methyl-3-isobutylxanthine co-treated with Indomethacin co-treated with bisphenol A] results in decreased expression of PI4KB mRNA (PMID 28628672)
- [INS protein co-treated with Dexamethasone co-treated with 1-Methyl-3-isobutylxanthine co-treated with Indomethacin co-treated with bisphenol A] results in decreased expression of PKD1L2 mRNA (PMID 28628672)
- [INS protein co-treated with Dexamethasone co-treated with 1-Methyl-3-isobutylxanthine co-treated with Indomethacin co-treated with bisphenol A] results in decreased expression of PKM mRNA (PMID 28628672)
- [INS protein co-treated with Dexamethasone co-treated with 1-Methyl-3-isobutylxanthine co-treated with Indomethacin co-treated with bisphenol A] results in decreased expression of PLCB1 mRNA (PMID 28628672)
- [INS protein co-treated with Dexamethasone co-treated with 1-Methyl-3-isobutylxanthine co-treated with Indomethacin co-treated with bisphenol A] results in decreased expression of PLCH2 mRNA (PMID 28628672)
- [INS protein co-treated with Dexamethasone co-treated with 1-Methyl-3-isobutylxanthine co-treated with Indomethacin co-treated with bisphenol A] results in decreased expression of PLEC mRNA (PMID 28628672)
- [INS protein co-treated with Dexamethasone co-treated with 1-Methyl-3-isobutylxanthine co-treated with Indomethacin co-treated with bisphenol A] results in decreased expression of PLEKHA1 mRNA (PMID 28628672)
- [INS protein co-treated with Dexamethasone co-treated with 1-Methyl-3-isobutylxanthine co-treated with Indomethacin co-treated with bisphenol A] results in decreased expression of PLEKHG4 mRNA (PMID 28628672)
- [INS protein co-treated with Dexamethasone co-treated with 1-Methyl-3-isobutylxanthine co-treated with Indomethacin co-treated with bisphenol A] results in decreased expression of PLIN3 mRNA (PMID 28628672)
- [INS protein co-treated with Dexamethasone co-treated with 1-Methyl-3-isobutylxanthine co-treated with Indomethacin co-treated with bisphenol A] results in decreased expression of PLIN5 mRNA (PMID 28628672)
- [INS protein co-treated with Dexamethasone co-treated with 1-Methyl-3-isobutylxanthine co-treated with Indomethacin co-treated with bisphenol A] results in decreased expression of PLK3 mRNA (PMID 28628672)
- [INS protein co-treated with Dexamethasone co-treated with 1-Methyl-3-isobutylxanthine co-treated with Indomethacin co-treated with bisphenol A] results in decreased expression of PMEL mRNA (PMID 28628672)
- [INS protein co-treated with Dexamethasone co-treated with 1-Methyl-3-isobutylxanthine co-treated with Indomethacin co-treated with bisphenol A] results in decreased expression of PMS1 mRNA (PMID 28628672)
- [INS protein co-treated with Dexamethasone co-treated with 1-Methyl-3-isobutylxanthine co-treated with Indomethacin co-treated with bisphenol A] results in decreased expression of PMS2P5 mRNA (PMID 28628672)
- [INS protein co-treated with Dexamethasone co-treated with 1-Methyl-3-isobutylxanthine co-treated with Indomethacin co-treated with bisphenol A] results in decreased expression of POM121 mRNA (PMID 28628672)
- [INS protein co-treated with Dexamethasone co-treated with 1-Methyl-3-isobutylxanthine co-treated with Indomethacin co-treated with bisphenol A] results in decreased expression of POP1 mRNA (PMID 28628672)
- [INS protein co-treated with Dexamethasone co-treated with 1-Methyl-3-isobutylxanthine co-treated with Indomethacin co-treated with bisphenol A] results in decreased expression of POU2F1 mRNA (PMID 28628672)
- [INS protein co-treated with Dexamethasone co-treated with 1-Methyl-3-isobutylxanthine co-treated with Indomethacin co-treated with bisphenol A] results in decreased expression of POU5F1 mRNA (PMID 28628672)
- [INS protein co-treated with Dexamethasone co-treated with 1-Methyl-3-isobutylxanthine co-treated with Indomethacin co-treated with bisphenol A] results in decreased expression of PPFIBP1 mRNA (PMID 28628672)
- [INS protein co-treated with Dexamethasone co-treated with 1-Methyl-3-isobutylxanthine co-treated with Indomethacin co-treated with bisphenol A] results in decreased expression of PPIAL4A mRNA (PMID 28628672)
- [INS protein co-treated with Dexamethasone co-treated with 1-Methyl-3-isobutylxanthine co-treated with Indomethacin co-treated with bisphenol A] results in decreased expression of PPIA mRNA (PMID 28628672)
- [INS protein co-treated with Dexamethasone co-treated with 1-Methyl-3-isobutylxanthine co-treated with Indomethacin co-treated with bisphenol A] results in decreased expression of PPIEL mRNA (PMID 28628672)
- [INS protein co-treated with Dexamethasone co-treated with 1-Methyl-3-isobutylxanthine co-treated with Indomethacin co-treated with bisphenol A] results in decreased expression of PPP1R15A mRNA (PMID 28628672)
- [INS protein co-treated with Dexamethasone co-treated with 1-Methyl-3-isobutylxanthine co-treated with Indomethacin co-treated with bisphenol A] results in decreased expression of PPY mRNA (PMID 28628672)
- [INS protein co-treated with Dexamethasone co-treated with 1-Methyl-3-isobutylxanthine co-treated with Indomethacin co-treated with bisphenol A] results in decreased expression of PRDM4 mRNA (PMID 28628672)
- [INS protein co-treated with Dexamethasone co-treated with 1-Methyl-3-isobutylxanthine co-treated with Indomethacin co-treated with bisphenol A] results in decreased expression of PREX1 mRNA (PMID 28628672)
- [INS protein co-treated with Dexamethasone co-treated with 1-Methyl-3-isobutylxanthine co-treated with Indomethacin co-treated with bisphenol A] results in decreased expression of PRINS mRNA (PMID 28628672)
- [INS protein co-treated with Dexamethasone co-treated with 1-Methyl-3-isobutylxanthine co-treated with Indomethacin co-treated with bisphenol A] results in decreased expression of PRKDC mRNA (PMID 28628672)
- [INS protein co-treated with Dexamethasone co-treated with 1-Methyl-3-isobutylxanthine co-treated with Indomethacin co-treated with bisphenol A] results in decreased expression of PRPF38B mRNA (PMID 28628672)
- [INS protein co-treated with Dexamethasone co-treated with 1-Methyl-3-isobutylxanthine co-treated with Indomethacin co-treated with bisphenol A] results in decreased expression of PRR7 mRNA (PMID 28628672)
- [INS protein co-treated with Dexamethasone co-treated with 1-Methyl-3-isobutylxanthine co-treated with Indomethacin co-treated with bisphenol A] results in decreased expression of PRRC2C mRNA (PMID 28628672)
- [INS protein co-treated with Dexamethasone co-treated with 1-Methyl-3-isobutylxanthine co-treated with Indomethacin co-treated with bisphenol A] results in decreased expression of PRSS12 mRNA (PMID 28628672)
- [INS protein co-treated with Dexamethasone co-treated with 1-Methyl-3-isobutylxanthine co-treated with Indomethacin co-treated with bisphenol A] results in decreased expression of PRUNE2 mRNA (PMID 28628672)
- [INS protein co-treated with Dexamethasone co-treated with 1-Methyl-3-isobutylxanthine co-treated with Indomethacin co-treated with bisphenol A] results in decreased expression of PTBP2 mRNA (PMID 28628672)
- [INS protein co-treated with Dexamethasone co-treated with 1-Methyl-3-isobutylxanthine co-treated with Indomethacin co-treated with bisphenol A] results in decreased expression of PTGS1 mRNA (PMID 28628672)
- [INS protein co-treated with Dexamethasone co-treated with 1-Methyl-3-isobutylxanthine co-treated with Indomethacin co-treated with bisphenol A] results in decreased expression of PTP4A1 mRNA (PMID 28628672)
- [INS protein co-treated with Dexamethasone co-treated with 1-Methyl-3-isobutylxanthine co-treated with Indomethacin co-treated with bisphenol A] results in decreased expression of PTPN14 mRNA (PMID 28628672)
- [INS protein co-treated with Dexamethasone co-treated with 1-Methyl-3-isobutylxanthine co-treated with Indomethacin co-treated with bisphenol A] results in decreased expression of PUS7 mRNA (PMID 28628672)
- [INS protein co-treated with Dexamethasone co-treated with 1-Methyl-3-isobutylxanthine co-treated with Indomethacin co-treated with bisphenol A] results in decreased expression of RAB3B mRNA (PMID 28628672)
- [INS protein co-treated with Dexamethasone co-treated with 1-Methyl-3-isobutylxanthine co-treated with Indomethacin co-treated with bisphenol A] results in decreased expression of RAMP1 mRNA (PMID 28628672)
- [INS protein co-treated with Dexamethasone co-treated with 1-Methyl-3-isobutylxanthine co-treated with Indomethacin co-treated with bisphenol A] results in decreased expression of RASGRP4 mRNA (PMID 28628672)
- [INS protein co-treated with Dexamethasone co-treated with 1-Methyl-3-isobutylxanthine co-treated with Indomethacin co-treated with bisphenol A] results in decreased expression of RBFA mRNA (PMID 28628672)
- [INS protein co-treated with Dexamethasone co-treated with 1-Methyl-3-isobutylxanthine co-treated with Indomethacin co-treated with bisphenol A] results in decreased expression of RBM25 mRNA (PMID 28628672)
- [INS protein co-treated with Dexamethasone co-treated with 1-Methyl-3-isobutylxanthine co-treated with Indomethacin co-treated with bisphenol A] results in decreased expression of RBM3 mRNA (PMID 28628672)
- [INS protein co-treated with Dexamethasone co-treated with 1-Methyl-3-isobutylxanthine co-treated with Indomethacin co-treated with bisphenol A] results in decreased expression of RC3H1 mRNA (PMID 28628672)
- [INS protein co-treated with Dexamethasone co-treated with 1-Methyl-3-isobutylxanthine co-treated with Indomethacin co-treated with bisphenol A] results in decreased expression of RDH13 mRNA (PMID 28628672)
- [INS protein co-treated with Dexamethasone co-treated with 1-Methyl-3-isobutylxanthine co-treated with Indomethacin co-treated with bisphenol A] results in decreased expression of RETSAT mRNA (PMID 28628672)
- [INS protein co-treated with Dexamethasone co-treated with 1-Methyl-3-isobutylxanthine co-treated with Indomethacin co-treated with bisphenol A] results in decreased expression of RHOC mRNA (PMID 28628672)
- [INS protein co-treated with Dexamethasone co-treated with 1-Methyl-3-isobutylxanthine co-treated with Indomethacin co-treated with bisphenol A] results in decreased expression of RILPL1 mRNA (PMID 28628672)
- [INS protein co-treated with Dexamethasone co-treated with 1-Methyl-3-isobutylxanthine co-treated with Indomethacin co-treated with bisphenol A] results in decreased expression of RPL10A mRNA (PMID 28628672)
- [INS protein co-treated with Dexamethasone co-treated with 1-Methyl-3-isobutylxanthine co-treated with Indomethacin co-treated with bisphenol A] results in decreased expression of RPL13A mRNA (PMID 28628672)
- [INS protein co-treated with Dexamethasone co-treated with 1-Methyl-3-isobutylxanthine co-treated with Indomethacin co-treated with bisphenol A] results in decreased expression of RPL13 mRNA (PMID 28628672)
- [INS protein co-treated with Dexamethasone co-treated with 1-Methyl-3-isobutylxanthine co-treated with Indomethacin co-treated with bisphenol A] results in decreased expression of RPL15P11 mRNA (PMID 28628672)
- [INS protein co-treated with Dexamethasone co-treated with 1-Methyl-3-isobutylxanthine co-treated with Indomethacin co-treated with bisphenol A] results in decreased expression of RPL17P33 mRNA (PMID 28628672)
- [INS protein co-treated with Dexamethasone co-treated with 1-Methyl-3-isobutylxanthine co-treated with Indomethacin co-treated with bisphenol A] results in decreased expression of RPL17P50 mRNA (PMID 28628672)
- [INS protein co-treated with Dexamethasone co-treated with 1-Methyl-3-isobutylxanthine co-treated with Indomethacin co-treated with bisphenol A] results in decreased expression of RPL21 mRNA (PMID 28628672)
- [INS protein co-treated with Dexamethasone co-treated with 1-Methyl-3-isobutylxanthine co-treated with Indomethacin co-treated with bisphenol A] results in decreased expression of RPL21P62 mRNA (PMID 28628672)
- [INS protein co-treated with Dexamethasone co-treated with 1-Methyl-3-isobutylxanthine co-treated with Indomethacin co-treated with bisphenol A] results in decreased expression of RPL22L1 mRNA (PMID 28628672)
- [INS protein co-treated with Dexamethasone co-treated with 1-Methyl-3-isobutylxanthine co-treated with Indomethacin co-treated with bisphenol A] results in decreased expression of RPL23AP32 mRNA (PMID 28628672)
- [INS protein co-treated with Dexamethasone co-treated with 1-Methyl-3-isobutylxanthine co-treated with Indomethacin co-treated with bisphenol A] results in decreased expression of RPL26P11 mRNA (PMID 28628672)
- [INS protein co-treated with Dexamethasone co-treated with 1-Methyl-3-isobutylxanthine co-treated with Indomethacin co-treated with bisphenol A] results in decreased expression of RPL7AP36 mRNA (PMID 28628672)
- [INS protein co-treated with Dexamethasone co-treated with 1-Methyl-3-isobutylxanthine co-treated with Indomethacin co-treated with bisphenol A] results in decreased expression of RPLP0 mRNA (PMID 28628672)
- [INS protein co-treated with Dexamethasone co-treated with 1-Methyl-3-isobutylxanthine co-treated with Indomethacin co-treated with bisphenol A] results in decreased expression of RPS18 mRNA (PMID 28628672)
- [INS protein co-treated with Dexamethasone co-treated with 1-Methyl-3-isobutylxanthine co-treated with Indomethacin co-treated with bisphenol A] results in decreased expression of RPS21 mRNA (PMID 28628672)
- [INS protein co-treated with Dexamethasone co-treated with 1-Methyl-3-isobutylxanthine co-treated with Indomethacin co-treated with bisphenol A] results in decreased expression of RPS27AP17 mRNA (PMID 28628672)
- [INS protein co-treated with Dexamethasone co-treated with 1-Methyl-3-isobutylxanthine co-treated with Indomethacin co-treated with bisphenol A] results in decreased expression of RPS27 mRNA (PMID 28628672)
- [INS protein co-treated with Dexamethasone co-treated with 1-Methyl-3-isobutylxanthine co-treated with Indomethacin co-treated with bisphenol A] results in decreased expression of RPS2 mRNA (PMID 28628672)
- [INS protein co-treated with Dexamethasone co-treated with 1-Methyl-3-isobutylxanthine co-treated with Indomethacin co-treated with bisphenol A] results in decreased expression of RPS2P18 mRNA (PMID 28628672)
- [INS protein co-treated with Dexamethasone co-treated with 1-Methyl-3-isobutylxanthine co-treated with Indomethacin co-treated with bisphenol A] results in decreased expression of RPS2P28 mRNA (PMID 28628672)
- [INS protein co-treated with Dexamethasone co-treated with 1-Methyl-3-isobutylxanthine co-treated with Indomethacin co-treated with bisphenol A] results in decreased expression of RPS2P32 mRNA (PMID 28628672)
- [INS protein co-treated with Dexamethasone co-treated with 1-Methyl-3-isobutylxanthine co-treated with Indomethacin co-treated with bisphenol A] results in decreased expression of RPS3 mRNA (PMID 28628672)
- [INS protein co-treated with Dexamethasone co-treated with 1-Methyl-3-isobutylxanthine co-treated with Indomethacin co-treated with bisphenol A] results in decreased expression of RPS6 mRNA (PMID 28628672)
- [INS protein co-treated with Dexamethasone co-treated with 1-Methyl-3-isobutylxanthine co-treated with Indomethacin co-treated with bisphenol A] results in decreased expression of RPS7P5 mRNA (PMID 28628672)
- [INS protein co-treated with Dexamethasone co-treated with 1-Methyl-3-isobutylxanthine co-treated with Indomethacin co-treated with bisphenol A] results in decreased expression of RPS8 mRNA (PMID 28628672)
- [INS protein co-treated with Dexamethasone co-treated with 1-Methyl-3-isobutylxanthine co-treated with Indomethacin co-treated with bisphenol A] results in decreased expression of RPSA mRNA (PMID 28628672)
- [INS protein co-treated with Dexamethasone co-treated with 1-Methyl-3-isobutylxanthine co-treated with Indomethacin co-treated with bisphenol A] results in decreased expression of RPSAP47 mRNA (PMID 28628672)
- [INS protein co-treated with Dexamethasone co-treated with 1-Methyl-3-isobutylxanthine co-treated with Indomethacin co-treated with bisphenol A] results in decreased expression of RPSAP52 mRNA (PMID 28628672)
- [INS protein co-treated with Dexamethasone co-treated with 1-Methyl-3-isobutylxanthine co-treated with Indomethacin co-treated with bisphenol A] results in decreased expression of RRP12 mRNA (PMID 28628672)
- [INS protein co-treated with Dexamethasone co-treated with 1-Methyl-3-isobutylxanthine co-treated with Indomethacin co-treated with bisphenol A] results in decreased expression of S100B mRNA (PMID 28628672)
- [INS protein co-treated with Dexamethasone co-treated with 1-Methyl-3-isobutylxanthine co-treated with Indomethacin co-treated with bisphenol A] results in decreased expression of SACS mRNA (PMID 28628672)
- [INS protein co-treated with Dexamethasone co-treated with 1-Methyl-3-isobutylxanthine co-treated with Indomethacin co-treated with bisphenol A] results in decreased expression of SCARA3 mRNA (PMID 28628672)
- [INS protein co-treated with Dexamethasone co-treated with 1-Methyl-3-isobutylxanthine co-treated with Indomethacin co-treated with bisphenol A] results in decreased expression of SCN8A mRNA (PMID 28628672)
- [INS protein co-treated with Dexamethasone co-treated with 1-Methyl-3-isobutylxanthine co-treated with Indomethacin co-treated with bisphenol A] results in decreased expression of SCRN2 mRNA (PMID 28628672)
- [INS protein co-treated with Dexamethasone co-treated with 1-Methyl-3-isobutylxanthine co-treated with Indomethacin co-treated with bisphenol A] results in decreased expression of SEC16B mRNA (PMID 28628672)
- [INS protein co-treated with Dexamethasone co-treated with 1-Methyl-3-isobutylxanthine co-treated with Indomethacin co-treated with bisphenol A] results in decreased expression of SEPN1 mRNA (PMID 28628672)
- [INS protein co-treated with Dexamethasone co-treated with 1-Methyl-3-isobutylxanthine co-treated with Indomethacin co-treated with bisphenol A] results in decreased expression of SEPW1 mRNA (PMID 28628672)
- [INS protein co-treated with Dexamethasone co-treated with 1-Methyl-3-isobutylxanthine co-treated with Indomethacin co-treated with bisphenol A] results in decreased expression of SERPINE2 mRNA (PMID 28628672)
- [INS protein co-treated with Dexamethasone co-treated with 1-Methyl-3-isobutylxanthine co-treated with Indomethacin co-treated with bisphenol A] results in decreased expression of SET mRNA (PMID 28628672)
- [INS protein co-treated with Dexamethasone co-treated with 1-Methyl-3-isobutylxanthine co-treated with Indomethacin co-treated with bisphenol A] results in decreased expression of SF1 mRNA (PMID 28628672)
- [INS protein co-treated with Dexamethasone co-treated with 1-Methyl-3-isobutylxanthine co-treated with Indomethacin co-treated with bisphenol A] results in decreased expression of SFMBT1 mRNA (PMID 28628672)
- [INS protein co-treated with Dexamethasone co-treated with 1-Methyl-3-isobutylxanthine co-treated with Indomethacin co-treated with bisphenol A] results in decreased expression of SFSWAP mRNA (PMID 28628672)
- [INS protein co-treated with Dexamethasone co-treated with 1-Methyl-3-isobutylxanthine co-treated with Indomethacin co-treated with bisphenol A] results in decreased expression of SH3KBP1 mRNA (PMID 28628672)
- [INS protein co-treated with Dexamethasone co-treated with 1-Methyl-3-isobutylxanthine co-treated with Indomethacin co-treated with bisphenol A] results in decreased expression of SH3PXD2A mRNA (PMID 28628672)
- [INS protein co-treated with Dexamethasone co-treated with 1-Methyl-3-isobutylxanthine co-treated with Indomethacin co-treated with bisphenol A] results in decreased expression of SHCBP1 mRNA (PMID 28628672)
- [INS protein co-treated with Dexamethasone co-treated with 1-Methyl-3-isobutylxanthine co-treated with Indomethacin co-treated with bisphenol A] results in decreased expression of SHPRH mRNA (PMID 28628672)
- [INS protein co-treated with Dexamethasone co-treated with 1-Methyl-3-isobutylxanthine co-treated with Indomethacin co-treated with bisphenol A] results in decreased expression of SLC20A1 mRNA (PMID 28628672)
- [INS protein co-treated with Dexamethasone co-treated with 1-Methyl-3-isobutylxanthine co-treated with Indomethacin co-treated with bisphenol A] results in decreased expression of SLC35E4 mRNA (PMID 28628672)
- [INS protein co-treated with Dexamethasone co-treated with 1-Methyl-3-isobutylxanthine co-treated with Indomethacin co-treated with bisphenol A] results in decreased expression of SLC38A1 mRNA (PMID 28628672)
- [INS protein co-treated with Dexamethasone co-treated with 1-Methyl-3-isobutylxanthine co-treated with Indomethacin co-treated with bisphenol A] results in decreased expression of SLC38A5 mRNA (PMID 28628672)
- [INS protein co-treated with Dexamethasone co-treated with 1-Methyl-3-isobutylxanthine co-treated with Indomethacin co-treated with bisphenol A] results in decreased expression of SLC38A7 mRNA (PMID 28628672)
- [INS protein co-treated with Dexamethasone co-treated with 1-Methyl-3-isobutylxanthine co-treated with Indomethacin co-treated with bisphenol A] results in decreased expression of SLC4A7 mRNA (PMID 28628672)
- [INS protein co-treated with Dexamethasone co-treated with 1-Methyl-3-isobutylxanthine co-treated with Indomethacin co-treated with bisphenol A] results in decreased expression of SLTM mRNA (PMID 28628672)
- [INS protein co-treated with Dexamethasone co-treated with 1-Methyl-3-isobutylxanthine co-treated with Indomethacin co-treated with bisphenol A] results in decreased expression of SMG1 mRNA (PMID 28628672)
- [INS protein co-treated with Dexamethasone co-treated with 1-Methyl-3-isobutylxanthine co-treated with Indomethacin co-treated with bisphenol A] results in decreased expression of SMS mRNA (PMID 28628672)
- [INS protein co-treated with Dexamethasone co-treated with 1-Methyl-3-isobutylxanthine co-treated with Indomethacin co-treated with bisphenol A] results in decreased expression of SNAPC4 mRNA (PMID 28628672)
- [INS protein co-treated with Dexamethasone co-treated with 1-Methyl-3-isobutylxanthine co-treated with Indomethacin co-treated with bisphenol A] results in decreased expression of SNHG1 mRNA (PMID 28628672)
- [INS protein co-treated with Dexamethasone co-treated with 1-Methyl-3-isobutylxanthine co-treated with Indomethacin co-treated with bisphenol A] results in decreased expression of SNHG7 mRNA (PMID 28628672)
- [INS protein co-treated with Dexamethasone co-treated with 1-Methyl-3-isobutylxanthine co-treated with Indomethacin co-treated with bisphenol A] results in decreased expression of SOCS5 mRNA (PMID 28628672)
- [INS protein co-treated with Dexamethasone co-treated with 1-Methyl-3-isobutylxanthine co-treated with Indomethacin co-treated with bisphenol A] results in decreased expression of SORD mRNA (PMID 28628672)
- [INS protein co-treated with Dexamethasone co-treated with 1-Methyl-3-isobutylxanthine co-treated with Indomethacin co-treated with bisphenol A] results in decreased expression of SPEM2 mRNA (PMID 28628672)
- [INS protein co-treated with Dexamethasone co-treated with 1-Methyl-3-isobutylxanthine co-treated with Indomethacin co-treated with bisphenol A] results in decreased expression of SPNS1 mRNA (PMID 28628672)
- [INS protein co-treated with Dexamethasone co-treated with 1-Methyl-3-isobutylxanthine co-treated with Indomethacin co-treated with bisphenol A] results in decreased expression of SPOCD1 mRNA (PMID 28628672)
- [INS protein co-treated with Dexamethasone co-treated with 1-Methyl-3-isobutylxanthine co-treated with Indomethacin co-treated with bisphenol A] results in decreased expression of SQSTM1 mRNA (PMID 28628672)
- [INS protein co-treated with Dexamethasone co-treated with 1-Methyl-3-isobutylxanthine co-treated with Indomethacin co-treated with bisphenol A] results in decreased expression of SRSF11 mRNA (PMID 28628672)
- [INS protein co-treated with Dexamethasone co-treated with 1-Methyl-3-isobutylxanthine co-treated with Indomethacin co-treated with bisphenol A] results in decreased expression of SRSF5 mRNA (PMID 28628672)
- [INS protein co-treated with Dexamethasone co-treated with 1-Methyl-3-isobutylxanthine co-treated with Indomethacin co-treated with bisphenol A] results in decreased expression of SRXN1 mRNA (PMID 28628672)
- [INS protein co-treated with Dexamethasone co-treated with 1-Methyl-3-isobutylxanthine co-treated with Indomethacin co-treated with bisphenol A] results in decreased expression of SS18L1 mRNA (PMID 28628672)
- [INS protein co-treated with Dexamethasone co-treated with 1-Methyl-3-isobutylxanthine co-treated with Indomethacin co-treated with bisphenol A] results in decreased expression of SSTR1 mRNA (PMID 28628672)
- [INS protein co-treated with Dexamethasone co-treated with 1-Methyl-3-isobutylxanthine co-treated with Indomethacin co-treated with bisphenol A] results in decreased expression of STAG3L2 mRNA (PMID 28628672)
- [INS protein co-treated with Dexamethasone co-treated with 1-Methyl-3-isobutylxanthine co-treated with Indomethacin co-treated with bisphenol A] results in decreased expression of STEAP3 mRNA (PMID 28628672)
- [INS protein co-treated with Dexamethasone co-treated with 1-Methyl-3-isobutylxanthine co-treated with Indomethacin co-treated with bisphenol A] results in decreased expression of SUGP2 mRNA (PMID 28628672)
